MNXR106174: Resistance-Nodulation-Cell Division (RND)

Reaction: hydrogencarbonate [side 1] + S-glutathionyl-ethacrynic-acid [side 1] + prostaglandin D1 [side 2] = hydrogencarbonate [side 2] + S-glutathionyl-ethacrynic-acid [side 2] + prostaglandin D1 [side 1]
Mass and charge balanced. Transport between compartments.
Compounds:
- hydrogencarbonate (MNXM1094693; chebi:17544), CHO3, charge -1, SMILES [H]OC(=O)[O-]
- S-glutathionyl-ethacrynic-acid (MNXM162248; biggM:HC02201), C23H27Cl2N3O9S, charge 0, SMILES C=C(CC)C(=O)C1=C(Cl)C(Cl)=C(OCC(=O)SC[C@H](NC(=O)CC[C@H](N)C(=O)O)C(=O)NCC(=O)O)C=C1
- prostaglandin D1 (MNXM740252; chebi:79010), C20H33O5, charge -1, SMILES CCCCC[C@H](O)/C=C/[C@H]1C(=O)C[C@H](O)[C@@H]1CCCCCCC(=O)[O-]
EC numbers: 2.A.60.1.5

The same reaction in each source database:
- BiGG r2277 (Resistance-Nodulation-Cell Division (RND)): Bicarbonate [extracellular] + S-glutathionyl-ethacrynic-acid [extracellular] + Prostaglandin-d1 [cytosol] = Bicarbonate [cytosol] + S-glutathionyl-ethacrynic-acid [cytosol] + Prostaglandin-d1 [extracellular]
